Relations of Homo sapiens CKS1B in Comparative Toxicogenomics Database, through Pathway Commons
This database curates links between chemicals and genes. Its gene-to-gene pairs are inferred by rule, often only because both genes are linked to the same chemical, so the cited papers may not show a direct effect.

CKS1B changes the state of CCNE1; CDKN1A; CDKN1B.
CKS1B has its expression controlled by INS [PMID 28628672]; NAT10 [PMID 35877022].
CKS1B has its state changed by AQP7 [PMID 11972053, 32406909]; AQP9 [PMID 11972053, 19341753, 32406909]; AS3MT [PMID 28537708, 32406909]; CTSL [PMID 23968587, 32406909]; CYP2C9 [PMID 14726986, 15094477, 18371935]; CYP2D6 [PMID 14726986, 15094477, 18371935]; GSTO1 [PMID 16930657, 32406909]; PNP [PMID 12928150, 19248796, 32406909]; SLCO1B1 [PMID 16479312, 32406909].
CKS1B is affected by 17beta-estradiol [PMID 11179685, 16474171, 17622325, 18556351, 19167446, 23019147 and 1 more]; 2,3,7,8-tetrachlorodibenzodioxine [PMID 11179685]; 2-naphthylamine [PMID 18247414]; 2-palmitoylglycerol [PMID 37199045]; 3,3'-diindolylmethane [PMID 11179685]; 3-isobutyl-1-methyl-7H-xanthine [PMID 28628672]; 5-aza-2'-deoxycytidine [PMID 17630775]; Dasatinib [PMID 20579391]; Enterolactone [PMID 19167446]; Nicotine [PMID 18247414]; Resveratrol [PMID 19167446, 23557933]; acetylsalicylic acid [PMID 14976132]; acrylamide [PMID 32763439]; aflatoxin B1 [PMID 27153756]; all-trans-retinoic acid [PMID 33167477]; antimycin A [PMID 33512557]; aristolochic acid A [PMID 33212167]; arsenite(3-) [PMID 32406909]; benzo[a]pyrene [PMID 18247414, 19770486]; benzo[a]pyrene diol epoxide I [PMID 20382639]; beta-naphthoflavone [PMID 32858204]; bis(2-chloroethyl) sulfide [PMID 25102026]; bis(2-ethylhexyl) phthalate [PMID 28412506]; bisphenol A [PMID 16474171, 28628672, 31601247]; cadmium atom [PMID 24376830].
CKS1B is affected by calcitriol [PMID 21592394]; cisplatin [PMID 27594783]; cobalt dichloride [PMID 19376846]; copper(II) sulfate [PMID 19549813]; coumestrol [PMID 19167446]; deguelin [PMID 33512557]; deoxynivalenol [PMID 31863870]; dexamethasone [PMID 28628672]; diallyl trisulfide [PMID 34995734]; diethylstilbestrol [PMID 15766595]; disodium selenite [PMID 18175754]; diuron [PMID 35967413]; doxorubicin [PMID 29803840]; fenpyroximate [PMID 33512557]; fluoxetine [PMID 18371935]; fulvestrant [PMID 31601247]; genistein [PMID 16474171]; indometacin [PMID 28628672]; iron dichloride [PMID 35984750]; ivermectin [PMID 32959892]; lucanthone [PMID 21148553]; menadione [PMID 20044591]; paracetamol [PMID 22230336]; parathion [PMID 17622325]; perfluorooctanoic acid [PMID 36326898].
CKS1B is affected by picoxystrobin [PMID 33512557]; polychlorobiphenyl [PMID 16474171]; progesterone [PMID 23029392]; propanal [PMID 26079696]; pyrimidifen [PMID 33512557]; rotenone [PMID 28374803, 33512557]; sunitinib [PMID 31533062]; testosterone [PMID 21592394]; trichostatin A [PMID 23770000]; troglitazone [PMID 19140230].
CKS1B is in a complex with G3BP1.